Curated chemical-gene interactions, Comparative Toxicogenomics Database
Organism: Mus musculus

The compound results in decreased activity of protein:
- Il3, Kitl (PMID 16039551)

Compound: tetracycline CMT-8 (MeSH C117153)
